triphenyltin hydroxide
Xenopus laevis, Comparative Toxicogenomics Database, MeSH C007567

Triphenyltin hydroxide results in decreased expression of mRNA:
- DIO2.L, KLF9.L, THRB.L (PMID 31476497)

Triphenyltin hydroxide results in increased expression of mRNA:
- SLC5A5.L, TSHB.S (PMID 31476497)

Effects on cell and tissue processes:
- triphenyltin hydroxide results in decreased amphibian larval development, in Embryo, Nonmammalian (PMID 31476497)
- triphenyltin hydroxide results in decreased metamorphosis, in Embryo, Nonmammalian (PMID 31476497)
- triphenyltin hydroxide results in increased negative regulation of thyroid hormone generation, in Embryo, Nonmammalian (PMID 31476497)
- [triphenyltin hydroxide results in increased negative regulation of thyroid hormone generation] which results in decreased abundance of Triiodothyronine, in Embryo, Nonmammalian (PMID 31476497)
- triphenyltin hydroxide results in decreased post-embryonic hindlimb morphogenesis, in Embryo, Nonmammalian (PMID 31476497)
